Yersinia YopJ inhibits the MAPK cascade by mediating acetylation of MAP2K6, preventing phosphorylation and activation of MAP2K6 (Y.pseudotuberculosis and Human)
GO-CAM causal activity model. Organism: Homo sapiens, Yersinia pseudotuberculosis.
Gene products: MAP2K6, MAP3K7, MAPK11, MAPK14, yopJ

Activities:
1. O-acetyltransferase activity, enabled by yopJ [direct assay: PMID 16728640]
   input: MAP2K6 [PMID 16728640]
   part of: symbiont-mediated suppression of host MAPK cascade [PMID 16728640]
   removes input for (-) step 2 (MAP3K7 MAP kinase kinase kinase activity) [direct assay: PMID 16728640]

2. MAP kinase kinase kinase activity, enabled by MAP3K7 [direct assay: PMID 11460167]
   input: MAP2K6 [PMID 11460167]
   occurs in: cytosol [PMID 12242293]
   part of: p38MAPK cascade [PMID 11460167]
   directly positively regulates (+) step 3 (MAP2K6 MAP kinase kinase activity) [direct assay: PMID 11460167]

3. MAP kinase kinase activity, enabled by MAP2K6 [direct assay: PMID 11460167]
   input: MAPK11 [PMID 8663524]; MAPK14 [PMID 11010976]
   occurs in: cytosol [PMID 9768359]
   part of: p38MAPK cascade [PMID 11460167]
   directly positively regulates (+) step 5 (MAPK11 MAP kinase activity) [direct assay: PMID 11460167]; step 4 (MAPK14 MAP kinase activity) [direct assay: PMID 11460167]

4. MAP kinase activity, enabled by MAPK14 [direct assay: PMID 10330143, PMID 20932473, PMID 7997261]
   occurs in: cytosol [PMID 7535770]
   part of: p38MAPK cascade [PMID 10330143]

5. MAP kinase activity, enabled by MAPK11 [direct assay: PMID 10330143, PMID 8663524]
   occurs in: cytosol
   part of: p38MAPK cascade [PMID 10330143]